Pathway figure: Nuclear Factor Kappa B (NF-kB) signaling in cancer development and immune diseases
Paper: The Nuclear Factor Kappa B (NF-kB) signaling in cancer development and immune diseases. Mohammad Reza Zinatizadeh, et al. Genes Dis. 2021 May;8(3):287-297. PMC8093649, F6
Possible Homo sapiens genes, matched automatically to the figure's text: CD40, TRAF2, RAC1
Possible Mus musculus genes, matched automatically to the figure's text: Cd40, Traf2, Rac1

Caption: NF-kB secondary pathway activation. CD40 signaling pathways.
